Drug group: Enzastaurin
KEGG drug group DG03140

Members:
* D11935  Enzastaurin (USAN/INN)
* D04014  Enzastaurin hydrochloride (JAN/USAN)
